# chloride
Organism: Homo sapiens
Source: HGNC, functional category of intercellular communication
Parent category: ion channel regulator

Members (3):
CLCA1, CLCA2, CLCA4